EC 1.2.1.79: succinate-semialdehyde dehydrogenase (NADP+) (BRENDA) (part 2 of 2)

Park, J.; Rhee, S. Structural basis for a cofactor-dependent oxidation protection and catalysis of cyanobacterial succinic semialdehyde dehydrogenase (2013), J. Biol. Chem., 288, 15760-15770 .
Organisms: Synechococcus sp., Synechococcus sp. ATCC 27264
Protein: B1XMM6 [Synechococcus sp., Synechococcus sp. ATCC 27264]
Natural substrates and products: succinate semialdehyde + NADP+ + H2O <=> succinate + NADPH + 2 H+ [Synechococcus sp., Synechococcus sp. ATCC 27264]
Substrates and products: succinate semialdehyde + NADP+ + H2O <=> succinate + NADPH + 2 H+ (binding structure, overview) [Synechococcus sp., Synechococcus sp. ATCC 27264]
Cofactors: NADP+ (enzyme activity increases significantly, and the enzyme becomes resistant to oxidative stress in presence of NADP+ and DTT) [Synechococcus sp.]; NADPH (binding structure, overview) [Synechococcus sp.]
Activators (+): DTT (enzyme activity increases significantly, and the enzyme becomes resistant to oxidative stress in presence of NADP+ and DTT) [Synechococcus sp.]
Specific activity: 39.6 µmol/min/mg (purified recombinant enzyme, pH 7.6, 30°C) [Synechococcus sp.]
Function: evolution (SSADH belongs to the aldehyde dehydrogenase (ALDH) superfamily) [Synechococcus sp.]; structure analysis of the enzyme in binary and ternary with NADP(H) and/or substrate reveals that the enzyme forms a distinct reaction intermediate in each complex: a covalent adduct of a cofactor with the catalytic cysteine in the binary complex and a proposed thiohemiacetal intermediate in the ternary complex. SySSADH produces succinate in an NADP+ -dependent manner with a single cysteine acting as the catalytic residue in the catalytic loop, catalytic mechanism, overview. The formation of the NADP-cysteine adduct is a kinetically preferred event that protects the catalytic cysteine from H2O2-dependent oxidative stress. SySSADH shows a cofactor-dependent oxidation protection in 1-Cys SSADH, which is unique relative to other 2-Cys SSADHs employing a redox-dependent formation of a disulfide bridge. The catalytic cysteine preferentially forms an NADP-cysteine adduct if NADP+ is present [Synechococcus sp.]; physiological function (succinic semialdehyde dehydrogenase from Synechococcus is an essential enzyme in the tricarboxylic acid, TCA, cycle of cyanobacteria. It completes a 2-oxoglutarate dehydrogenase-deficient cyanobacterial TCA cycle through a detour metabolic pathway. SySSADH produces succinate in an NADP+ -dependent manner with a single cysteine acting as the catalytic residue in the catalytic loop) [Synechococcus sp.]
Subunits: homodimer (the overall structure of monomeric SySSADH is reminiscent of an ALDH fold. It is made up of three segments: alpha/beta-fold N- and C-domains for a cofactor binding and a catalytic domain, respectively, and three antiparallel beta-strands constituting a dimerization domain) [Synechococcus sp.]
pH optimum: 7.6 (assay at) [Synechococcus sp.]
Temperature optimum: 30 °C (assay at) [Synechococcus sp.]
Oxidation stability: SySSADH is an oxidation-sensitive enzyme, the formation of the NADP-cysteine adduct is a kinetically preferred event that protects the catalytic cysteine from H2O2-dependent oxidative stress. Over 70% of the original SySSADH activity is maintained with 0.005-0.25 mM H2O2 with a further drop of activity to 40% at 1 m H2O2. Comparable or even higher enzyme activity is observed when SySSADH is preincubated for 10 min with 2.5 mM NADP+ followed by H2O2 treatment for 60 min [Synechococcus sp.]
Crystal structure: purified recombinant enzyme in apo form, in a binary complex with NADP+, and in a ternary complex with succinic semialdehyde and NADPH, sitting drop vapor diffusion method, using a crystallization buffer of 0.05 M potassium phosphate monobasic, 20% w/v PEG 8000, and 2 mM CaCl2, 22°C, for the binary and tertiary complexes, a pre-grown crystals of SySSADH are soaked for 60 min in a solution of 0.05 M potassium phosphate monobasic, 20% w/v PEG8000, 30% v/v ethylene glycol, and 50 mM NADPH or 50 mM NADPH and 50 mM succinate semialdehyde, respectively, X-ray diffraction structure determination and analysis at 1.4-1.7 A resolution, single-wavelength diffraction, modelling [Synechococcus sp.]
Cloning: recombinant expression of N-terminally His-tagged SySSADH (residues Met1 to Lys454) in Escherichia coli methionine-auxotrophic strain B834(DE3), recombinant expression of His-tagged enzyme mutants in Escherichia coli strain coli BL21(DE3). Juxtaposition of the N- and C-domains generates an active site tunnel between the two domains that is accessible from both ends. The catalytic residues are located in the middle of the tunnel. A nucleophile Cys262 is located in the catalytic loop between alphaa8 and beta11 of the C-domain, and a general base Glu228 is located in an interdomain-connecting loop between beta9 and beta10. Dimerization is mediated largely by N-domain alpha7 and the three antiparallel beta-strands (beta3, beta4, beta17) protruding from the N- and C-domains [Synechococcus sp.]
Purification: recombinant N-terminally His-tagged SySSADH from Escherichia coli strain B834(DE3) by nickel affinity chromatography, dialysis and cleavge fo the His-tag by tobacco etch mosaic virus protease, followed by another step of immobilized metal affinity chromatography and gel filtration. Recombinant His-tagged enzyme mutants from Escherichia coli strain coli BL21(DE3) by immobilized metal affinity chromatography and dialysis [Synechococcus sp.]
Names used: SSADH [Synechococcus sp.]; succinic semialdehyde dehydrogenase [Synechococcus sp.]; SySSADH [Synechococcus sp.]

BRENDA reference 762707
Organisms: Synechocystis sp. PCC 6803
Protein: gabD (Q55585)
Natural substrates and products: succinate semialdehyde + NADP+ + H2O -> succinate + NADPH + 2 H+
Cofactors: NADP+ (dependent on)
Metals and ions: Mg2+ (required)
Activators (+): 2-oxoglutarate (about 35% activation at 5 mM); citrate (about 25% activation at 5 mM); oxaloacetate (about 15% activation at 5 mM)
Inhibitors (-): no inhibition by citrate
KM: Michaelis-Menten kinetics; 0.01 mM for succinate semialdehyde (pH 9.7, 45°C, recombinant detagged enzyme); 0.058 mM for NADP+ (pH 9.7, 45°C, recombinant detagged enzyme)
kcat: 1.38 s-1 for succinate semialdehyde (pH 9.7, 45°C, recombinant detagged enzyme)
kcat/KM: 23.8 mM-1 s-1 for NADP+ (pH 9.7, 45°C, recombinant detagged enzyme); 138 mM-1 s-1 for succinate semialdehyde (pH 9.7, 45°C, recombinant detagged enzyme)
Function: metabolism (SySSADH catalyzes one of the NAD(P)H generating reactions in the oxidative TCA cycle. The oxidative TCA cycle is a pathway with low efficiency in NADPH generation in Synechocystis sp. 6803. Similar to isocitrate dehydrogenase from Synechocystis sp. 6803, SySSADH specifically catalyzes the NADPH-generating reaction and is not inhibited by citrate. To avoid NADPH overproduction, the oxidative pentose phosphate (OPP) pathway dehydrogenase activity is repressed when the flow of the oxidative TCA cycle increases in Synechocystis sp. 6803. Metabolic map around the OPP pathway, overview); physiological function (succinic semialdehyde dehydrogenase (SSADH) from Synechocystis 6803 (SySSADH) catalyzes one of the NAD(P)H generating reactions in the oxidative TCA cycle. Similar to isocitrate dehydrogenase from Synechocystis sp. 6803, SySSADH specifically catalyzes the NADPH-generating reaction and is not inhibited by citrate. The activity of SySSADH is lower than that of other bacterial SSADHs)
pH optimum: 9.7 (recombinant enzyme)
Temperature optimum: 45 °C (recombinant enzyme)
Cloning: gene gabD, recombinant expression of GST-tagged enzyme in Escherichia coli strain DH5alpha
Purification: recombinant GST-tagged enzyme from Escherichia coli strain DH5alpha by glutathione affinity chromatography and ultrafiltration, followed by tag cleavage through PreScission protease in a batch and the protease resin is eliminated by centrifugation
Names used: gabD; slr0370 (locus name); SSADH; succinic semialdehyde dehydrogenase; SySSADH

Wang, X.; Lai, C.; Lei, G.; Wang, F.; Long, H.; Wu, X.; Chen, J.; Huo, G.; Li, Z. Kinetic characterization and structural modeling of an NADP+-dependent succinic semialdehyde dehydrogenase from Anabaena sp. PCC7120 (2018), Int. J. Biol. Macromol., 108, 615-624 .
Organisms: Nostoc sp. PCC 7120 = FACHB-418
Protein: Q8YR92 (Anabaena sp. PCC7120, strain SAG 25.82 / UTEX 2576)
Reaction and mechanism: succinate semialdehyde + NADP+ + H2O = succinate + NADPH + 2 H+ (the thiol-group of Cys residue in aldehyde dehydrogenase will attack NADP+ to form the adduct is the first step in the catalytic mechanism. The key step is the formation of thiohemiacetal tetrahedral intermediate, which then is converted to thioester intermediate by transferring the hydride to NAD(P)+, catalytic reaction kinetic analysis)
Natural substrates and products: succinate semialdehyde + NADP+ + H2O -> succinate + NADPH + 2 H+
Substrates and products: succinate semialdehyde + NAD+ + H2O -> succinate + NADH + 2 H+ (very low activity with wild-type enzyme, higher activity with enzyme mutants S157E and S157P); succinate semialdehyde + NADP+ + H2O -> succinate + NADPH + 2 H+ (preferred substrates)
Cofactors: ApSSADH prefers to use NADP+ rather than NAD+ as its cofactor. Residue Ser157 of ApSSADH plays a critical role in determining the cofactor preference. The catalytic activities of mutants S157E and S157P are elevated when the cofactor is switched from NADP+ to NAD+; NAD+ (preferred cofactor for enzyme mutants S157E and S157P compared to wild-type enzyme); NADP+ (preferred cofactor, the Glu228 residue is located in the NADP+ binding pocket)
Metals and ions: Mg2+ (activates 10-13fold at 2 mM); Mn2+ (activates)
Inhibitors (-): Ca2+; Co2+; Cu2+; EDTA (partial inhibition at 2 mM); Ni2+; succinate semialdehyde (substrate inhhibition at 2 mM, not at 0.1 mM); Zn2+
KM: 0.1 mM for NADP+ (pH 9.5, 25°C, recombinant wild-type enzyme); 4.49 mM for NAD+ (pH 9.5, 25°C, recombinant mutant S157E); 5.98 mM for NAD+ (pH 9.5, 25°C, recombinant mutant S157P); 10.4 mM for NADP+ (pH 9.5, 25°C, recombinant mutant S157E); 12.9 mM for NADP+ (pH 9.5, 25°C, recombinant mutant S157P); 16.1 mM for NAD+ (pH 9.5, 25°C, recombinant wild-type enzyme)
kcat/KM: 52.8 mM-1 s-1 for NADP+ (pH 9.5, 25°C, recombinant mutant S157E); 126 mM-1 s-1 for NADP+ (pH 9.5, 25°C, recombinant mutant S157P); 192 mM-1 s-1 for NAD+ (pH 9.5, 25°C, recombinant mutant S157E); 300 mM-1 s-1 for NAD+ (pH 9.5, 25°C, recombinant mutant S157P)
Function: evolution (SSADH belongs to the aldehyde dehydrogenase (ALDH) superfamily, which is a kind of NAD(P)+-dependent oxidoreductase using a wide range of aldehydes as its substrate); the catalytic active center harbors residues such as Cys262, Glu228, Asn131, Arg139 and Ser420. Structure homology modeling of ApSSADH based on the crystal structure of enzyme SpSSADH (PDB ID 3VZ3) from Synechocystis sp. PCC6803. The residues of Cys262 and Asn131 interact with the carbonyl oxygen atom of SSA through the backbone NH group via hydrogen bond. Meanwhile, the side chains of Ser420 and Arg139 interact with the carboxyl oxygen of SSA directly. In addition, the side chains of Arg139 and Glu228 residues interact with the amide group of NADP+
Post-translational modification: proteolytic modification (the N-terminal methionine residue of ApSSADH is removed during posttranslational modification)
Variants: E228A (site-directed mutagenesis, inactive mutant); E228D (sitedirected mutagenesis, the mutant shows highly reduced activity compared to wild-type enzyme); N131A (site-directed mutagenesis, inactive mutant); N131D (site-directed mutagenesis, inactive mutant); R139A (site-directed mutagenesis, the mutant displays catalytic efficiency (kcat/Km) of only respective 0.2% compared to wild-type enzyme with significantly decreased binding affinity for succinic semialdehyde); S157E (site-directed mutagenesis, the mutant shows altered cofactor specificity compared to wild-type, preferring NAD+, mutation of Ser157 does not significantly affect the binding affinity of SSA with the enzyme); S157P (site-directed mutagenesis, the mutant shows altered cofactor specificity compared to wild-type, preferring NAD+, mutation of Ser157 does not significantly affect the binding affinity of SSA with the enzyme); S420A (site-directed mutagenesis, the mutant displays catalytic efficiency (kcat/Km) of only respective 0.4% compared to wild-type enzyme with significantly decreased binding affinity for succinic semialdehyde)
Subunits: dimer (2 * 50000, recombinant His-tagged enzyme, SDS-PAGE, 2 * 50985, His-tagged enzyme, sequence calculation, 2 * 50853, recombinant enzyme, mass spectrometry)
Molecular weight: 85000 Da (recombinant His-tagged enzyme, gel filtration)
pH optimum: 9.5 (recombinant enzyme)
Temperature optimum: 25 °C (assay at)
Cloning: gene all3556, recombinant expression of wild-type and mutant His-tagged enzymes in Escherichia coli strain BL21(DE3)
Purification: recombinant His-tagged wild-type and mutant enzymes from Escherichia coli strain BL21(DE3) by nickel affinity chromatography, ultrafiltration, and dialysis, to homogeneity
Names used: all3556; ApSSADH; NADP+-dependent SSADH; NADP+-dependent succinic semialdehyde dehydrogenase; SSADH; succinic semialdehyde dehydrogenase

Kopecna, M.; Vigouroux, A.; Vilim, J.; Koncitikova, R.; Briozzo, P.; Hajkova, E.; Jaskova, L.; von Schwartzenberg, K.; Sebela, M.; Morera, S.; Kopecny, D. The ALDH21 gene found in lower plants and some vascular plants codes for a NADP+-dependent succinic semialdehyde dehydrogenase (2017), Plant J., 92, 229-243 .
Organisms: Physcomitrium patens
Protein: PHYPA_001937 (A9SS48)
Reaction and mechanism: succinate semialdehyde + NADP+ + H2O = succinate + NADPH + 2 H+ (two arginine residues at positions 121 and 457 are both essential for the catalytic activity of ALDH21 and for the binding of SSAL)
Natural substrates and products: succinate semialdehyde + NADP+ + H2O -> succinate + NADPH + 2 H+
Substrates and products: glutaric semialdehyde + NADP+ + H2O -> glutarate + NADPH + 2 H+; glutaric semialdehyde (GRSAL) is the second-best substrate, but it is oxidized at only 1.2% rate compared with succinate semialdehyde; succinate semialdehyde + NAD+ + H2O -> succinate + NADH + 2 H+ (poor cofactor for the wild-type enzyme, but is utilized by enzyme mutants, overview); succinate semialdehyde + NADP+ + H2O -> succinate + NADPH + 2 H+ (specific for)
Cofactors: NAD+ is a very poor coenzyme for ALDH21, the activity with NAD+ is only about 3% of that with NADP+; NADP+ (preferred cofactor, structural comparison between the apoform and the coenzyme complex reveal that NADP+ binding induces a conformational change of the loop carrying Arg228, which seals the NADP+ in the coenzyme cavity via its 2'-phosphate and alpha-phosphate groups. The presence of a serine residue (Ser197) in PpALDH21 allows for binding of the 2'-phosphate group of NADP+)
KM: 0.024 mM for NADP+ (recombinant wild-type enzyme, pH 8.2, 25°C, with succinate semialdehyde); 0.127 mM for succinate semialdehyde (recombinant mutant R228A, pH 8.2, 25°C, with NADP+); 0.127 mM for succinate semialdehyde (recombinant mutant Y296A, pH 8.2, 25°C, with NADP+); 0.135 mM for succinate semialdehyde (recombinant mutant R457A, pH 8.2, 25°C, with NADP+); 0.181 mM for succinate semialdehyde (recombinant wild-type enzyme, pH 8.2, 25°C, with NADP+); 0.268 mM for succinate semialdehyde (recombinant mutant R121A, pH 8.2, 25°C, with NADP+); 0.375 mM for NADP+ (recombinant mutant R228A, pH 8.2, 25°C, with succinate semialdehyde); 0.551 mM for Glutaric semialdehyde (recombinant wild-type enzyme, pH 8.2, 25°C, with NADP+); 1.49 mM for succinate semialdehyde (recombinant mutant N175A, pH 8.2, 25°C, with NADP+); 5.37 mM for NAD+ (recombinant wild-type enzyme, pH 8.2, 25°C, with succinate semialdehyde); 8.44 mM for NAD+ (recombinant mutant R228A, pH 8.2, 25°C, with succinate semialdehyde)
kcat: 0.02 s-1 for succinate semialdehyde (recombinant mutant R121A, pH 8.2, 25°C, with NADP+); 0.02 s-1 for succinate semialdehyde (recombinant mutant R457A, pH 8.2, 25°C, with NADP+); 0.27 s-1 for Glutaric semialdehyde (recombinant wild-type enzyme, pH 8.2, 25°C, with NADP+); 1.2 s-1 for NAD+ (recombinant mutant R228A, pH 8.2, 25°C, with succinate semialdehyde); 3.3 s-1 for NAD+ (recombinant wild-type enzyme, pH 8.2, 25°C, with succinate semialdehyde); 5.7 s-1 for succinate semialdehyde (recombinant mutant R228A, pH 8.2, 25°C, with NADP+); 6.4 s-1 for NADP+ (recombinant mutant R228A, pH 8.2, 25°C, with succinate semialdehyde); 7.1 s-1 for succinate semialdehyde (recombinant mutant Y296A, pH 8.2, 25°C, with NADP+); 12.5 s-1 for succinate semialdehyde (recombinant mutant N175A, pH 8.2, 25°C, with NADP+); 15.2 s-1 for NADP+ (recombinant wild-type enzyme, pH 8.2, 25°C, with succinate semialdehyde); 15.8 s-1 for succinate semialdehyde (recombinant wild-type enzyme, pH 8.2, 25°C, with NADP+)
kcat/KM: 0.075 mM-1 s-1 for succinate semialdehyde (recombinant mutant R121A, pH 8.2, 25°C, with NADP+); 0.142 mM-1 s-1 for NAD+ (recombinant mutant R228A, pH 8.2, 25°C, with succinate semialdehyde); 0.148 mM-1 s-1 for succinate semialdehyde (recombinant mutant R457A, pH 8.2, 25°C, with NADP+); 0.49 mM-1 s-1 for Glutaric semialdehyde (recombinant wild-type enzyme, pH 8.2, 25°C, with NADP+); 0.615 mM-1 s-1 for NAD+ (recombinant wild-type enzyme, pH 8.2, 25°C, with succinate semialdehyde); 8.39 mM-1 s-1 for succinate semialdehyde (recombinant mutant N175A, pH 8.2, 25°C, with NADP+); 17.07 mM-1 s-1 for NADP+ (recombinant mutant R228A, pH 8.2, 25°C, with succinate semialdehyde); 44.88 mM-1 s-1 for succinate semialdehyde (recombinant mutant R228A, pH 8.2, 25°C, with NADP+); 55.91 mM-1 s-1 for succinate semialdehyde (recombinant mutant Y296A, pH 8.2, 25°C, with NADP+); 87.29 mM-1 s-1 for succinate semialdehyde (recombinant wild-type enzyme, pH 8.2, 25°C, with NADP+); 633.3 mM-1 s-1 for NADP+ (recombinant wild-type enzyme, pH 8.2, 25°C, with succinate semialdehyde)
Function: malfunction (both R121A and R457A variants are almost inactive, demonstrating a key role of each arginine in catalysis); metabolism (the enzyme is involved in the GABA shunt pathway, GABA shunt reactions from glutamate to succinate might appear in cytosol in addition to mitochondria making the GABA shunt pathway much more diverse); the crystal structure with the bound product succinate shows that its carboxylate group establishes salt bridges with both Arg121 and Arg457, and a hydrogen bond with Tyr296. While both arginine residues are pre-formed for substrate/product binding, Tyr296 moves by more than 1.0 A. Key role of R121 and R457 residues in catalysis. Structure-function analysis, overview; physiological function (ALDH21 from the moss Physcomitrella patens codes for a tetrameric NADP+-dependent succinic semialdehyde dehydrogenase (SSALDH), which converts succinate semialdehyde, an intermediate of the gamma-aminobutyric acid (GABA) shunt pathway, into succinate in the cytosol)
Localisation: cytosol
Variants: N175A (site-directed mutagenesis, the mutant shows reduced activity compared tow wild-type enzyme); R121A (site-directed mutagenesis, almost inactive mutant); R228A (site-directed mutagenesis, the mutation results in 37fold lower catalytic efficiency value (kcat/Km) for NADP+, but only fourfold lower value for NAD+ compared to wild-type); R457A (site-directed mutagenesis, almost inactive mutant); Y296A (site-directed mutagenesis, the mutant shows reduced activity compared tow wild-type enzyme)
Subunits: tetramer
pH optimum: 8.2 (with cofactor NADP+)
pH range: 6-9.5 (50% of maximal activity within this range, pH-profile overview)
Temperature optimum: 25 °C (assay at)
Crystal structure: purified PpALDH21 in apoform, and in complex with succinate and NADP+, X-ray diffraction structure determination and analysis at 2.15-2.30 A resolution, structure modeling
Names used: ALDH21; NADP+-dependent succinic semialdehyde dehydrogenase; PpSSALDH; SSALDH